# acetone:carbon-dioxide ligase (AMP-forming)
KEGG reaction R05735

Equation
Acetone + HCO3- + 2 ATP + 3 H2O <=> Acetoacetate + 2 AMP + 4 Orthophosphate

Compounds
H2O (C00001, H2O)
ATP (C00002, C10H16N5O13P3)
Orthophosphate (C00009, H3PO4)
AMP (C00020, C10H14N5O7P)
Acetoacetate (C00164, C4H6O3)
Acetone (C00207, C3H6O)
HCO3- (C00288, HCO3)

Substrate-product pairs
ATP / AMP (RC00002)
Acetoacetate / Acetone (RC00040)
Acetoacetate / HCO3- (RC00367)

Enzymes
acetone carboxylase (EC 6.4.1.6)

Orthologs
acetone carboxylase, alpha subunit (acxB, K10854)
acetone carboxylase, beta subunit (acxA, K10855)
acetone carboxylase, gamma subunit (acxC, K10856)

Cross-references
RHEA: 18388
